# L-Rhamnono-1,4-lactone
KEGG compound C02991
Also called: L-Rhamno-1,4-lactone

Properties
* Formula: C6H10O5
* Exact mass: 162.0528
* Mol weight: 162.14

Reactions
* L-Rhamnono-1,4-lactone + H2O <=> L-Rhamnonate (R03772, EC 3.1.1.65)
* L-Rhamnofuranose + NAD+ <=> L-Rhamnono-1,4-lactone + NADH + H+ (R03942, EC 1.1.1.173)
* L-Rhamnose + NADP+ <=> L-Rhamnono-1,4-lactone + NADPH + H+ (R10788, EC 1.1.1.377, 1.1.1.378)
* L-Rhamnose + NAD+ <=> L-Rhamnono-1,4-lactone + NADH + H+ (R10995, EC 1.1.1.378)

Pathways
* Fructose and mannose metabolism (map00051)
* Metabolic pathways (map01100)
* Microbial metabolism in diverse environments (map01120)

Cross-references
* PubChem: 5900
* ChEBI: 17937
* J-GLOBAL: J1.153.839H
